Pathway figure: New mechanisms of NOD-like receptor-associated inflammasome activation
Paper: New mechanisms of NOD-like receptor-associated inflammasome activation. Haitao Wen, et al. Immunity. ;39(3):10.1016/j.immuni.2013.08.037. PMC3835203, Figure 1
Candidate Homo sapiens genes, from OCR of the figure and alias matching: TNF, TLR4, NLRP3, BRCC3, MAVS, MROS, GBP5

Caption: The activation of the NLRP3 inflammasome by its typical stimuli such as ATP, toxin and crystalline reagents involve mitochondria-derived signals such as mROS, mtDNA and cadiolipin. The relocalization of NLRP3 form the cytosol to mitochondria is MAVS-dependent and is pivotal for optimal inflammasome activation. GBP5 promotes NLRP3 signaling to ASC. ER stress has been reported to activate the NLRP3 inflammasome through a mechanism that seems not to require the typical unfolded protein response pathway. Elevated intracellular Ca2+ and/or decreased intracellular K+ are required for NLRP3 inflammasome activation.
